Organism: Bos taurus
Type: enzyme
EC: 3.4.24.-
General function: Involved in metalloendopeptidase activity
Specific function: Cleaves aggrecan, a cartilage proteoglycan, at the '392-Glu-|-Ala-393' site, and may be involved in its turnover. May play an important role in the destruction of aggrecan in arthritic diseases. May play a role in proteolytic processing mostly during the peri-implantation period.

Associated metabolites
Zinc

Protein: A disintegrin and metalloproteinase with thrombospondin motifs 5 (gene ADAMTS5, UniProt Q9TT92, BMDBP01037)